Organism: Candida albicans SC5314
Source: YEASTRACT+
Targets: 2 genes: 0 with DNA binding evidence, 2 with expression evidence, 0 with both
Sign: positive means that the factor raises the gene's expression

RT-PCR - wt vs TF mutant (indirect evidence; PMID 28894103). Strain SC5314. Condition: YPD growth, 30.C + 125 ng/ml of caspofungin. Genes positively regulated (2):
ECM331, PGA13

Regulon: SWI6 regulon
Systematic name: C1_08670W_A
Product: transcriptional regulator
